rough endoplasmic reticulum
Organism: Homo sapiens
Source: Ramilowski location, location

Members (5):
1. FKRP, MYOC, PTGDS, STAU1, TMEM97